RNH1 (ribonuclease/angiogenin inhibitor 1)
Signalling relations curated in SPIKE. Organism: Homo sapiens.

Interacts with: RNASE1 (IP) [PMID 16189514]